Relations of Homo sapiens RERE-AS1 in Comparative Toxicogenomics Database, through Pathway Commons

RERE-AS1 is affected by silicon dioxide [PMID 34973136].